Organism: Homo sapiens

Regulation collected from pathway and interaction resources:
- TTN (Titin) acts on [this gene product] [HINT, HPRD, IntAct, Lit-BM-17, PhosphoPoint, SPIKE; PMID 11101506, 11846417, 16902413, 9501083, 23414517, 17145710]
- CAMK2A (Calcium/calmodulin-dependent protein kinase type II subunit alpha) acts on [this gene product] [HPRD, PhosphoPoint; PMID 16120608]
- CAMK2D (Calcium/calmodulin-dependent protein kinase type II subunit delta) acts on [this gene product] [HPRD, PhosphoPoint; PMID 16120608]
- CAMK2G (Calcium/calmodulin-dependent protein kinase type II subunit gamma) acts on [this gene product] [HPRD, PhosphoPoint; PMID 16120608]
- PKN1 (Serine/threonine-protein kinase N1) acts on [this gene product] [PhosphoPoint, SPIKE; PMID 16713569]
- Signalling regulators without a cited paper, each activates [this gene product]: RAC1, RHOA [Wang]
- E2F4 (Transcription factor E2F4) regulates transcription of [this gene product] [HTRIdb; PMID 17531812]
- Binding partners, no direction known: ACTB [DIP, Wang; PMID 20383143]; [this gene product] [HINT, HPRD, IntAct; PMID 11101506, 11470434, 25502805, 27287556, 34049882, 9501083, 9030526, 25416956, 31515488]; ACTN3 [HPRD, Lit-BM-17, SPIKE; PMID 10656685, 9675099, 16713569]; ADAM12 [HPRD, SPIKE; PMID 10788519, 16713569]; ADORA2A [HPRD, SPIKE; PMID 12837758, 16713569]; ANG [HPRD, IntAct, Lit-BM-17, SPIKE; PMID 15737636, 17145710]; ATXN2 [HPRD, SPIKE; PMID 16713569]; BRMS1L [HuRI, InnateDB, IntAct; PMID 25416956, 31515488, 32296183]; CAPN1 [HPRD, Wang; PMID 12358155]; CDC73 [SPIKE; PMID 18687124]; COIL [HPRD, SPIKE; PMID 16713569]; CSRP3 [HINT, IntAct; PMID 15205937, 24860983]; DISC1 [HPRD, IntAct, Lit-BM-17, SPIKE; PMID 12812986, 31413325, 16713569]; DLG1 [HPRD, SPIKE; PMID 12860415, 16713569]; DLG4 [HINT, HPRD, SPIKE, Wang; PMID 12435606, 16713569]; GRIN2B [HPRD, SPIKE; PMID 9009191, 16713569]; KCNA4 [DOMINO, HPRD, Lit-BM-17, SPIKE; PMID 11389904, 16713569]; KCNA5 [DOMINO, HINT, HPRD, IntAct, Lit-BM-17, SPIKE; PMID 11389904, 10812072, 12860415, 16713569]; KCNN2 [DIP, Lit-BM-17; PMID 19815520]; LDB3 [HINT, HPRD, SPIKE; PMID 10427098, 11842093, 10391924, 16713569]; LRP12 [HPRD, SPIKE; PMID 12809483, 17145710]; MICALL2 [HuRI, InnateDB, IntAct; PMID 25416956, 31515488, 32296183]; MYOZ1 [DOMINO, HINT, HPRD, Lit-BM-17, SPIKE; PMID 10984498, 34049882, 16713569]; MYOZ2 [HINT, HPRD, InnateDB, IntAct, SPIKE; PMID 25910212, 11842093, 25416956, 31515488, 16713569]; MYPN [HPRD, SPIKE; PMID 11309420, 16713569]; NOS3 [HINT, InnateDB; PMID 18180332]; PDLIM1 [BioGRID, HINT, HPRD, Lit-BM-17, SPIKE; PMID 10861853, 33961781, 26186194, 16713569]; PDLIM3 [HINT, InnateDB, IntAct; PMID 25910212, 25416956, 23414517, 31515488]; RTP5 [HuRI, IntAct; PMID 25416956, 31515488, 32296183]; SAXO1 [HINT, InnateDB, IntAct; PMID 25910212, 25416956, 31515488]
- Binding partners, no direction known: SELE [HPRD, SPIKE; PMID 8609175, 16713569]; SNAI1 [HuRI, InnateDB, IntAct; PMID 25416956, 31515488, 32296183]; SP100 [HINT, InnateDB, IntAct; PMID 25910212, 25416956, 31515488]; SSX2IP [HPRD, SPIKE, Wang; PMID 12446711, 16713569]; ZC2HC1C [HINT, HuRI; PMID 25910212]

Intercellular roles and location: ecm, extracellular, intracellular

Target: ACTN2
Identifier: P35609
Protein name: Alpha-actinin-2